Thyroperoxidase inhibition leading to altered visual function via altered photoreceptor patterning
Adverse outcome pathway 365, AOP-Wiki. Short name: TPOi photoreceptor patterning
OECD status: Under Development

Events in order:
1. Molecular initiating event: Thyroperoxidase, Inhibition [molecular level]
2. Key event: Thyroid hormone synthesis, Decreased [cellular level]
3. Key event: Thyroxine (T4) in serum, Decreased [tissue level]
4. Key event: Decreased, Triiodothyronine (T3) [tissue level]
5. Key event: Altered, Photoreceptor patterning [cellular level]
6. Key event: Altered, Visual function [organ level]
7. Adverse outcome: Increased Mortality [population level]
8. Adverse outcome: Decrease, Population growth rate [population level]

Causal links:
- Thyroperoxidase, Inhibition -> Thyroid hormone synthesis, Decreased (adjacent)
- Thyroid hormone synthesis, Decreased -> Thyroxine (T4) in serum, Decreased (adjacent)
- Thyroxine (T4) in serum, Decreased -> Decreased, Triiodothyronine (T3) (adjacent)
- Decreased, Triiodothyronine (T3) -> Altered, Photoreceptor patterning (adjacent)
- Altered, Photoreceptor patterning -> Altered, Visual function (adjacent)
- Altered, Visual function -> Increased Mortality (adjacent)
- Increased Mortality -> Decrease, Population growth rate (adjacent)

Evidence for chemical initiation (Thyroperoxidase, Inhibition):
There is a wealth of information on the inhibition of TPO by drugs such as MMI and PTU, as well as environmental xenobiotics. In the landmark paper on TH system disruption by environmental chemicals, Brucker-Davis (1998) identified environmental chemicals that depressed TH synthesis by inhibiting TPO. Hurley (1998) listed TPO as a major target for thyroid tumor inducing pesticides. More recent work has tested over 1000 chemicals using a high-throughput screening assay (Paul-Friedman et al., 2016).

Regulatory relevance (Increased Mortality):
Increased mortality is one of the most common regulatory assessment endpoints, along with reduced growth and reduced reproduction.

Regulatory relevance (Decrease, Population growth rate):
Maintenance of sustainable fish and wildlife populations (i.e., adequate to ensure long-term delivery of valued ecosystem services) is a widely accepted regulatory goal upon which risk assessments and risk management decisions are based.

Domain of applicability:
Taxonomic domain of applicability
According to the evaluation of the empirical taxonomic domain of applicability (tDOA) of an adverse outcome pathway network for thyroid hormone system disruption (THSD) by Haigis et al., 2023, the level of confidence for a linkage between TPO inhibition and reduced thyroid hormone (TH) levels as well as for a linkage between THSD and altered visual function in general, was considered high for mammals and fish and moderate for amphibians. In addition, the level of confidence was considered moderate for birds for a linkage between THSD and altered visual function. This was supported by structural protein conservation analysis by Lalone et al., 2018 and Haigis et al., 2023. Structural protein conservation of mammalian, fish, amphibian, reptilian and avian TPO was found compared to the human (Homo sapiens) protein target using the U.S. Environmental Protection Agency’s Sequence Alignment to Predict Across Species Susceptibility (SeqAPASS v6.0; seqapass.epa.gov/seqapass/) tool, while acknowledging the potential existence of interspecies differences in conservation. No empirical evidence linking TPO inhibition to THSD was found for reptiles and birds. Furthermore, no empirical evidence linking THSD to altered visual function was found for reptiles, but this taxon is considered part of the plausible tDOA based on the evaluation by Haigis et al., 2023. Scientific inference and the consideration of structural/functional conservation of organs, systems and pathways indicate that altered visual function can plausibly be measured and is plausibly linked to THSD.

Known modulating factors:
Modulating Factor (MF) | Influence or Outcome | KER(s) involved
| |

References:
Haigis A-C., Vergauwen L., LaLone C.A., Villeneuve D.L., O'Brien J.M., Knapen D. (2023). Cross-species applicability of an adverse outcome pathway network for thyroid hormone system disruption. Toxicol Sci. 195, 1-27.
Lalone, C. A., Villeneuve, D. L., Doering, J. A., Blackwell, B. R., Transue, T. R., Simmons, C. W., Swintek, J., Degitz, S. J., Williams, A. J., and Ankley, G. T. (2018). Evidence for cross species extrapolation of mammalian-based high-throughput screening assay results. Environ. Sci. Technol. 52, 13960–13971